# Biotin carboxyl carrier protein of acetyl-CoA carboxylase (accB, b3255, UniProt P0ABD8); also called BCCP

Organism: Escherichia coli K-12 MG1655
General function: Involved in acetyl-CoA carboxylase activity
Specific function: This protein is a component of the acetyl coenzyme A carboxylase complex; first, biotin carboxylase catalyzes the carboxylation of the carrier protein and then the transcarboxylase transfers the carboxyl group to form malonyl-CoA

## Reactions
Acetyl-CoA + Carboxybiotin-carboxyl-carrier protein <=> Malonyl-CoA + Holo-[carboxylase]
Acetyl-CoA + Hydrogen carbonate + Adenosine triphosphate => Adenosine diphosphate + Phosphate + Hydrogen ion + Malonyl-CoA + ADP
a biotinylated [BCCP dimer] + Adenosine triphosphate + Hydrogen carbonate => carboxylated-biotinylated [BCCP dimer] + Hydrogen ion + ADP + Phosphate

## Metabolites
Acetyl-CoA; Adenosine triphosphate; ADP; Hydrogen carbonate; Hydrogen ion; Malonyl-CoA; Phosphate

## Gene Ontology
Component: acetyl-CoA carboxylase complex; macromolecular complex; protein complex
Function: acetyl-CoA carboxylase activity; binding; biotin binding; catalytic activity; CoA carboxylase activity; ligase activity; ligase activity, forming carbon-carbon bonds; vitamin binding
Process: carboxylic acid metabolic process; cellular metabolic process; fatty acid biosynthetic process; fatty acid metabolic process; metabolic process; monocarboxylic acid metabolic process; organic acid metabolic process; oxoacid metabolic process

## References
PMID 2575489, PMID 8747466, PMID 9278503, PMID 16738553, PMID 1682920, PMID 1370469, PMID 7678242, PMID 2660106, PMID 10213607, PMID 324999, PMID 9600841, PMID 9398236